Candidate Homo sapiens genes, from OCR of the figure and alias matching: OTOR, STATH, ACACA, SGMS1, MOB2, MOB3A, MOB3B, MOB3C, MOB4, MOB1A, MOB1B, CIT, DHDDS, NFKBIZ, PAEP, PREP, PTPN22, MAL, MRTFA, TIRAP, PNMA1, CTSL, NLN, ABL2, RERE, REG3A, ASAP2, MRPS30, PAPOLA, PDAP1, TUSC2, ASAP1

Caption: Product synthesis pathways after introducing 13 strategies. a) Product synthesis pathways after the introduction of carbon‐conserving strategies (S1–S7) in E. coli. b) Product synthesis pathways after the introduction of energy‐conserving strategies (S8–S13) in E. coli. The numbers in the boxes represent the number of products with increased yields after the introduction of pathway optimization strategies in E. coli. Red arrows indicate heterologous reactions introduced to E. coli. The full names of metabolite abbreviations are provided in Note S3 (Supporting Information)
Paper: Unveiling Metabolic Engineering Strategies by Quantitative Heterologous Pathway Design. Fan Wei, et al. Adv Sci (Weinh). 2024 Dec;11(45). PMC11615770, F5
Pathway figure: Product synthesis pathways after introducing 13 strategies
